One subsystem of OptFlux repository model iVS941, a genome-scale metabolic model of Methanosarcina acetivorans C2A: 1 reaction and 1 gene.
The model file names no subsystems; reactions are grouped by the subsystem or pathway that their identifiers have in BiGG, VMH, KEGG or MetaCyc, so a group may be only a fragment of its pathway.

- GTP + H2O ⇌ 2 Amino 4 hydroxy 6 erythro 1 2 3 trihydroxypropyl dihydropteridine triphosphate + Formate in the cytosol. GTP 7 8 8 9 dihydrolase, encoded by mptA [MA4517].

Subsystem: superpathway of chorismate metabolism